# Toll-like receptor 13 (gene TLR13, UniProt Q6R5N8, HMDBP12371)

Organism: Mus musculus
Specific function: Component of innate and adaptive immunity that recognizes and binds 23S rRNA from bacteria. TLRs (Toll-like receptors) control host immune response against pathogens through recognition of molecular patterns specific to microorganisms. Acts via MYD88 and TRAF6, leading to NF-kappa-B activation, cytokine secretion and the inflammatory response. Specifically binds the 5'-CGGAAAGACC-3' sequence on bacterial 23S rRNA, a sequence also bound by MLS group antibiotics (including erythromycin). May also recognize vesicular stomatitis virus; however, these data require additional evidences.
Domains: LRR_1 (PF00560), TIR (PF01582), LRR_8 (PF13855)

## Gene Ontology
Biological process: response to virus; MyD88-dependent toll-like receptor signaling pathway; regulation of MAPK cascade; toll-like receptor 13 signaling pathway; toll-like receptor signaling pathway; inflammatory response; innate immune response
Cellular component: integral to plasma membrane; cytoplasm; endosome; endosome membrane
Molecular function: transmembrane signaling receptor activity; signaling receptor activity; NAD+ nucleotidase, cyclic ADP-ribose generating; NAD(P)+ nucleosidase activity; identical protein binding; rRNA binding

## References
PMID 15489334, PMID 16141072, PMID 19468303, PMID 14993594, PMID 17452530, PMID 21131352, PMID 22821982, PMID 22896636